MNXR129988: endo-1,4-beta-xylanase

Reaction: 4-Methylumbelliferyl-D-glucopyranoside-beta-1,4-D-xylopyranoside (MNXM166442) + H2O (WATER) = D-glucopyranoside-beta-1,4-D-xylopyranose (MNXM167558) + 4-methylumbelliferone (MNXM3866)
Not balanced or not checked.
EC numbers: 3.2.1.8 (endo-1,4-beta-xylanase)

The same reaction in each source database:
- SABIO-RK 10730: H2O + 4-Methylumbelliferyl-D-glucopyranoside-beta-1,4-D-xylopyranoside = 4-Methylumbelliferone + D-glucopyranoside-beta-1,4-D-xylopyranose
